IWS1 (Homo sapiens): relations recorded in PhosphoSitePlus

IWS1 has its phosphorylation controlled by AKT1 [PMID 18707149, 19664995, 20071362, 20166139, 20736484, 21406692 and 15 more]; AKT3 [PMID 18707149, 19664995, 20071362, 20166139, 20736484, 21406692 and 15 more].